Organism: Vibrio parahaemolyticus serotype O3:K6 (strain RIMD 2210633)

Sub-pathway: XMP from xanthine
Step 1 of 1: Xanthine-guanine phosphoribosyltransferase, gene gpt (VP0673), UniProt Q87RV3, EC 2.4.2.-, 2.4.2.22
  guanine + 5-phospho-alpha-D-ribose 1-diphosphate => GMP + diphosphate [RHEA:25424]
  xanthine + 5-phospho-alpha-D-ribose 1-diphosphate => XMP + diphosphate [RHEA:10800]
  hypoxanthine + 5-phospho-alpha-D-ribose 1-diphosphate => IMP + diphosphate [RHEA:17973]
  Cofactors: Mg(2+)
  Location: Cell inner membrane; Peripheral membrane protein
  Evidence for the pathway: by sequence model

Pathway: XMP biosynthesis via salvage pathway (purine metabolism) in Vibrio parahaemolyticus serotype O3:K6 (strain RIMD 2210633).
